ModelSEED model template for archaea, version 6. Each reaction is followed by the functional roles that bring it into a model.

UDP-galactose <=> UDP-D-galacto-1,4-furanose (rxn00358; conditional)
  requires: UDP-galactopyranose mutase (EC 5.4.99.9)
H2O + Galactosylglycerol <=> Glycerol + Galactose (rxn00819; conditional)
  requires: Alpha-galactosidase (EC 3.2.1.22) OR Alpha-galactosidase precursor (EC 3.2.1.22)
NAD + Galactose <=> NADH + H+ + D-Galactono-1,4-lactone (rxn00810; conditional)
  requires: D-galactose 1-dehydrogenase (EC 1.1.1.48) OR galactose 1-dehydrogenase (EC 1.1.1.48)
H2O + D-Galactono-1,4-lactone <=> H+ + D-Galactonate (rxn02174; conditional)
D-Galactonate => H2O + 2-Dehydro-3-deoxy-D-galactonate (rxn02173; conditional)
  requires: Galactonate dehydratase (EC 4.2.1.6)
ATP + 2-Dehydro-3-deoxy-D-galactonate => ADP + H+ + 2-Dehydro-3-deoxy-D-galactonate 6-phosphate (rxn02429; conditional)
  requires: 2-dehydro-3-deoxygalactonokinase (EC 2.7.1.58)
2-Dehydro-3-deoxy-D-galactonate 6-phosphate <=> Pyruvate + Glyceraldehyde3-phosphate (rxn00783; conditional)
  requires: 2-dehydro-3-deoxyphosphogalactonate aldolase (EC 4.1.2.21) OR 2-dehydro-3-deoxy-phosphogluconate/2-dehydro-3-deoxy-6-phosphogalactonate aldolase (EC 4.1.2.55)
D-Tagatose 1,6-biphosphate <=> Glycerone-phosphate + Glyceraldehyde3-phosphate (rxn00787; conditional)
  requires: Tagatose 1,6-bisphosphate aldolase (EC 4.1.2.40) OR D-tagatose-1,6-bisphosphate aldolase subunit KbaY (EC 4.1.2.40) OR Tagatose-1,6-bisphosphate aldolase GatY (EC 4.1.2.40) OR D-tagatose-1,6-bisphosphate aldolase subunit KbaZ
H2O + Epimelibiose <=> Galactose + D-Mannose (rxn00977; conditional)
  requires: Alpha-galactosidase (EC 3.2.1.22) OR Alpha-galactosidase precursor (EC 3.2.1.22)
NADP + Galactose <=> NADPH + H+ + D-Galactono-1,5-lactone (rxn00812; conditional)
  requires: galactose 1-dehydrogenase (NADP+) (EC 1.1.1.120)
NAD + Galactose <=> NADH + H+ + D-Galactono-1,5-lactone (rxn12185; conditional)
  requires: aldose 1-dehydrogenase (EC 1.1.1.121)
H2O + Melibiitol <=> Galactose + Sorbitol (rxn02093; conditional)
  requires: Alpha-galactosidase (EC 3.2.1.22) OR Alpha-galactosidase precursor (EC 3.2.1.22)
NADP + Galactose <=> NADPH + H+ + D-Galactono-1,4-lactone (rxn00813; conditional)
  requires: galactose 1-dehydrogenase (NADP+) (EC 1.1.1.120) OR D-galactose 1-dehydrogenase (EC 1.1.1.48)
H+ + N-Acetyl-D-chondrosamine + Protein N-pros-phosphohistidine <=> N-Acetyl-D-galactosamine 6-phosphate + Protein histidine (rxn11878; conditional)
H2O + N-Acetyl-D-galactosamine 6-phosphate <=> Acetate + D-Galactosamine 6-phosphate (rxn03504; conditional)
  requires: N-acetylglucosamine-6-phosphate deacetylase (EC 3.5.1.25) OR N-acetylgalactosamine-6-phosphate deacetylase (EC 3.5.1.25) OR N-acetylgalactosamine-6-phosphate deacetylase
H2O + D-Galactosamine 6-phosphate <=> NH3 + H+ + D-Tagatose 6-phosphate (rxn11877; conditional)
  requires: Galactosamine-6-phosphate isomerase [deaminating]
ATP + D-Tagatose 6-phosphate <=> ADP + H+ + D-Tagatose 1,6-biphosphate (rxn02314; conditional)
  requires: 6-phosphofructokinase class II (EC 2.7.1.11) OR 6-phosphofructokinase (EC 2.7.1.11) OR Tagatose-6-phosphate kinase (EC 2.7.1.144)
CTP + D-Tagatose 6-phosphate => H+ + CDP + D-Tagatose 1,6-biphosphate (rxn02315; conditional)
  requires: 6-phosphofructokinase class II (EC 2.7.1.11) OR 6-phosphofructokinase (EC 2.7.1.11)
UTP + D-Tagatose 6-phosphate => UDP + H+ + D-Tagatose 1,6-biphosphate (rxn02316; conditional)
  requires: 6-phosphofructokinase class II (EC 2.7.1.11) OR 6-phosphofructokinase (EC 2.7.1.11)
ITP + D-Tagatose 6-phosphate <=> H+ + IDP + D-Tagatose 1,6-biphosphate (rxn02317; conditional)
  requires: 6-phosphofructokinase class II (EC 2.7.1.11) OR 6-phosphofructokinase (EC 2.7.1.11)
H+ + D-Chondrosamine + Protein N-pros-phosphohistidine <=> D-Galactosamine 6-phosphate + Protein histidine (rxn11879; conditional)
D-Glucose + UDP-galactose <=> UDP + LACT (rxn00356; conditional)
LACT + Protein N-pros-phosphohistidine <=> Lactose-6-phosphate + Protein histidine (rxn06677; conditional)
  requires: PTS system, lactose-specific IIA component (EC 2.7.1.207) AND PTS system, lactose-specific IIB component (EC 2.7.1.207)
H2O + Lactose-6-phosphate => beta-D-Glucose + 6-Phospho-D-galactose (rxn02332; conditional)
  requires: 6-phospho-beta-galactosidase (EC 3.2.1.85)
6-Phospho-D-galactose <=> D-Tagatose 6-phosphate (rxn02318; conditional)
  requires: Galactose-6-phosphate isomerase, LacA subunit (EC 5.3.1.26) OR Galactose-6-phosphate isomerase, LacB subunit (EC 5.3.1.26)
ATP + D-Tagatose => ADP + H+ + D-Tagatose 6-phosphate (rxn02094; conditional)
  requires: D-tagatose 6-kinase (EC 2.7.1.101)
NAD + Galactitol 1-phosphate <=> NADH + H+ + D-Tagatose 6-phosphate (rxn03856; conditional)
  requires: Galactitol-1-phosphate 5-dehydrogenase (EC 1.1.1.251)
H2O + Sucrose => D-Glucose + D-Fructose (rxn00575; conditional)
  requires: beta-fructofuranosidase (EC 3.2.1.26) AND Sucrose-6-phosphate hydrolase (EC 3.2.1.26)
H2O + O2 + Galactose => H2O2 + H+ + D-Galactonate (rxn00814; conditional)
  requires: Galactose oxidase precursor (EC 1.1.3.9) OR galactose oxidase (EC 1.1.3.9)
H2O + Melibiose <=> D-Glucose + Galactose (rxn00817; conditional)
  requires: Alpha-galactosidase (EC 3.2.1.22)
NADH + H+ + Galactose <=> NAD + Dulcose (rxn11551; conditional)
NAD + Dulcose <=> NADH + H+ + D-Tagatose (rxn02095; conditional)
  requires: galactitol 2-dehydrogenase (EC 1.1.1.16)
H2O + Melitose => Sucrose + Galactose (rxn00818; conditional)
  requires: Alpha-galactosidase (EC 3.2.1.22)
Sucrose + Galactinol <=> L-Inositol + Melitose (rxn01738; conditional)
UDP-galactose + L-Inositol <=> UDP + Galactinol (rxn00888; conditional)
  requires: monoterpenol beta-glucosyltransferase (EC 2.4.1.127)
H2O + Galactinol <=> Galactose + L-Inositol (rxn00890; conditional)
  requires: Alpha-galactosidase (EC 3.2.1.22) OR Alpha-galactosidase precursor (EC 3.2.1.22)
NADPH + H+ + Galactose <=> NADP + Dulcose (rxn11552; conditional)
  requires: aldehyde reductase (EC 1.1.1.21)
Dulcose + Protein N-pros-phosphohistidine <=> Galactitol 1-phosphate + Protein histidine (rxn06934; conditional)
H2O + Melitose => D-Fructose + Melibiose (rxn01737; conditional)
  requires: Sucrose-6-phosphate hydrolase (EC 3.2.1.26)
H2O + Manninotriose => Galactose + Melibiose (rxn03838; conditional)
  requires: Alpha-galactosidase (EC 3.2.1.22)
Galactose <=> alpha-D-Galactose (rxn40368; conditional)
  requires: Aldose 1-epimerase (EC 5.1.3.3)
Melitose + Galactinol <=> L-Inositol + Stachyose (rxn02451; conditional)
H2O + Stachyose => Galactose + Melitose (rxn02596; conditional)
  requires: Alpha-galactosidase (EC 3.2.1.22) OR Alpha-galactosidase precursor (EC 3.2.1.22)
H2O + LACT <=> Galactose + alpha-D-Glucose (rxn15230; conditional)
  requires: Beta-galactosidase (EC 3.2.1.23)
H2O + Stachyose <=> D-Fructose + Manninotriose (rxn02597; conditional)
  requires: Sucrose-6-phosphate hydrolase (EC 3.2.1.26) OR beta-fructofuranosidase (EC 3.2.1.26)
2-Dehydro-3-deoxy-D-galactonate <=> Pyruvate + D-Glyceraldehyde (rxn40366; conditional)
  requires: 2-dehydro-3-deoxy-phosphogluconate/2-dehydro-3-deoxy-6-phosphogalactonate aldolase (EC 4.1.2.55)

The pathway above is Galactose metabolism.